Enzyme: MAP4K5
Organism: Homo sapiens
Modification: phosphorylation
Protein name: Mitogen-activated protein kinase kinase kinase kinase 5

Substrates and sites (the sources may list a subunit or partner of the modifying enzyme):
1. GSK3B: Ser9 [HPRD, PhosphoSite, SIGNOR, phosphoELM; PMID 16914735]